Stimulation ot T cell receptor signaling by CD28 following binding to CD80 (Human).
Organism: Homo sapiens
Type: Gene Ontology causal activity model

Activities in causal order:
1. receptor ligand activity, enabled by CD80 [direct assay: PMID 12196291]
   input: CD28 [PMID 12196291]
   occurs in: plasma membrane (part of professional antigen presenting cell) [PMID 38467718]
   part of: positive regulation of T cell receptor signaling pathway [PMID 12196291]
   directly positively regulates (+) step 2 (CD28 transmembrane signaling receptor activity) [direct assay: PMID 12196291]

2. transmembrane signaling receptor activity, enabled by CD28 [direct assay: PMID 12196291]
   input: T cell receptor complex [PMID 12196291]
   occurs in: plasma membrane (part of CD4-positive, alpha-beta T cell) [PMID 35397202]
   part of: positive regulation of T cell receptor signaling pathway [PMID 12196291, PMID 1650475]
   directly positively regulates (+) step 4 (alpha-beta T cell receptor complex MHC class II receptor activity) [direct assay: PMID 12196291]

3. peptide antigen binding, enabled by MHC class II protein complex [direct assay: PMID 21502329]
   occurs in: plasma membrane (part of professional antigen presenting cell) [PMID 18305173]
   part of: antigen processing and presentation of exogenous peptide antigen via MHC class II [PMID 32341563]
   directly positively regulates (+) step 4 (alpha-beta T cell receptor complex MHC class II receptor activity) [direct assay: PMID 21502329]

4. MHC class II receptor activity, enabled by alpha-beta T cell receptor complex (made of CD247, CD3D, CD3E, CD3G, TRAC, TRB) [direct assay: PMID 1323144]
   occurs in: plasma membrane (part of T cell) [PMID 11390434]
   part of: T cell receptor signaling pathway [PMID 1323144]
   directly positively regulates (+) step 5 (CD4 coreceptor activity) [direct assay: PMID 1323144]

5. coreceptor activity, enabled by CD4 [direct assay: PMID 2823150]
   input: LCK [PMID 12517957]
   occurs in: plasma membrane (part of CD4-positive, alpha-beta T cell) [PMID 19333378, PMID 2823150]
   part of: T cell receptor signaling pathway [PMID 2823150]
   directly positively regulates (+) step 10 (LCK protein tyrosine kinase activity) [direct assay: PMID 2823150]; step 9 (LCK protein tyrosine kinase activity) [direct assay: PMID 2823150]; step 7 (LCK protein tyrosine kinase activity) [direct assay: PMID 2823150]; step 6 (LCK protein tyrosine kinase activity) [direct assay: PMID 2823150]

6. protein tyrosine kinase activity, enabled by LCK [direct assay: PMID 2470098]
   input: CD3G [PMID 2470098]
   occurs in: plasma membrane (part of CD4-positive, alpha-beta T cell) [PMID 12218089]
   part of: T cell receptor signaling pathway [PMID 2470098]

7. protein tyrosine kinase activity, enabled by LCK [direct assay: PMID 2470098]
   input: CD247 [PMID 2470098]
   occurs in: plasma membrane (part of CD4-positive, alpha-beta T cell) [PMID 12218089]
   part of: T cell receptor signaling pathway [PMID 2470098]
   directly positively regulates (+) step 8 (CD247 protein-macromolecule adaptor activity) [direct assay: PMID 2470098]

8. protein-macromolecule adaptor activity, enabled by CD247 [direct assay: PMID 7509083]
   input: ZAP70 [PMID 7509083]
   occurs in: plasma membrane (part of CD4-positive, alpha-beta T cell) [PMID 2532305]
   part of: T cell receptor signaling pathway [PMID 7509083]
   directly positively regulates (+) step 12 (ZAP70 non-membrane spanning protein tyrosine kinase activity) [direct assay: PMID 7509083]

9. protein tyrosine kinase activity, enabled by LCK [direct assay: PMID 2470098]
   input: CD3D [PMID 2470098]
   occurs in: plasma membrane (part of CD4-positive, alpha-beta T cell) [PMID 12218089]
   part of: T cell receptor signaling pathway [PMID 2470098]

10. protein tyrosine kinase activity, enabled by LCK [direct assay: PMID 2470098]
   input: CD3E [PMID 2470098]
   occurs in: plasma membrane (part of CD4-positive, alpha-beta T cell) [PMID 12218089]
   part of: T cell receptor signaling pathway [PMID 2470098]
   directly positively regulates (+) step 11 (CD3E protein-macromolecule adaptor activity) [direct assay: PMID 2470098]

11. protein-macromolecule adaptor activity, enabled by CD3E [direct assay: PMID 40592325]
   input: ZAP70 [PMID 40592325]
   occurs in: plasma membrane (part of CD4-positive, alpha-beta T cell) [PMID 38614099]
   part of: T cell receptor signaling pathway [PMID 11368773, PMID 38614099]
   directly positively regulates (+) step 12 (ZAP70 non-membrane spanning protein tyrosine kinase activity) [sequence similarity: GO_REF:0000024]

12. non-membrane spanning protein tyrosine kinase activity, enabled by ZAP70 [direct assay: PMID 12447358]
   occurs in: plasma membrane (part of CD4-positive, alpha-beta T cell) [PMID 9813084]
   part of: T cell receptor signaling pathway [PMID 11368773, PMID 25907557]

Gene products: CD247, CD28, CD3D, CD3E, CD3G, CD4, CD80, LCK, TRAC, TRB, ZAP70